Ortholog: complement factor I
KEGG ortholog K01333
Symbol: CFI
EC: 3.4.21.45

Pathways
  Complement and coagulation cascades (map04610)
  Staphylococcus aureus infection (map05150)

Diseases
  Complement regulatory protein defects (H00106)
  Age-related macular degeneration (H00821)
  Atypical hemolytic uremic syndrome (H01434)
  C3 glomerulopathy (H02579)

Functional classification
  KEGG Orthology (KO) > Brite Hierarchies > Protein families: metabolism > Peptidases and inhibitors
  KEGG Orthology (KO) > Brite Hierarchies > Protein families: signaling and cellular processes > Exosome
  Enzymes > 3. Hydrolases > 3.4  Acting on peptide bonds (peptidases) > 3.4.21  Serine endopeptidases > 3.4.21.45  complement factor I
  Peptidases and inhibitors > Serine peptidases > Family S1: chymotrypsin family
  Exosome > Exosomal proteins > Exosomal proteins of other body fluids (saliva and urine)

Genes in model organisms
  Homo sapiens (human): CFI
  Mus musculus (house mouse): Cfi
  Rattus norvegicus (rat): Cfi
  Danio rerio (zebrafish): cfi

References
  Sim RB and Tsiftsoglou SA. Proteases of the complement system. Biochem Soc Trans 32:21-7 (2004) doi:10.1042/bst0320021
  Catterall CF et al. Characterization of primary amino acid sequence of human complement control protein factor I from an analysis of cDNA clones. Biochem J 242:849-56 (1987) PMID:2954545
